Target: CHEBI:166824+CHEBI:53000+HLA-DRA+HLA-DRB1
Organism: Homo sapiens
Identifier: complex of CHEBI:166824_CHEBI:53000_P01903_P01911

Regulation collected from pathway and interaction resources:
LAG3 (Lymphocyte activation gene 3 protein) inhibits CHEBI:166824+CHEBI:53000+HLA-DRA+HLA-DRB1 [SIGNOR; PMID 35413245]